Curated chemical-gene interactions, Comparative Toxicogenomics Database
Organism: Sus scrofa

The compound results in decreased expression of mRNA:
- ATP5F1A, ATP5MC1, ATP5MC2, ATP5PB, ATP6, NDUFS2, NDUFS3, NDUFV1, SMAD2, SMAD4, SPP1, UQCRB, UQCRC2, UQCRQ (PMID 38432436)

The compound results in decreased phosphorylation of protein:
- AKT1, AKT2, AKT3, MAPK1, MAPK3, RPS6KB1 (PMID 38432436)

The compound results in increased expression of protein:
- ATG5, BECN1, ITPR1, VDAC1 (PMID 38432436)

The compound results in increased phosphorylation of protein:
- EIF2A, MAPK14, SQSTM1 (PMID 38432436)

Interactions in context:
- CYP2C49 protein results in increased metabolism of and results in decreased susceptibility to the compound (PMID 16315095)
- the compound results in increased expression of and results in increased phosphorylation of HSPA5 protein (PMID 38432436)

Effects on cell and tissue processes:
- the compound results in increased negative regulation of ATP biosynthetic process, in Uterus, Blastocyst, Endometrium, Epithelial Cells, Cell Line, Transformed (PMID 38432436)
- the compound results in increased negative regulation of cell cycle phase transition, in Uterus, Blastocyst, Endometrium, Epithelial Cells, Cell Line, Transformed (PMID 38432436)
- the compound results in increased negative regulation of cell population proliferation, in Uterus, Blastocyst, Endometrium, Epithelial Cells, Cell Line, Transformed (PMID 38432436)
- the compound results in increased negative regulation of mitochondrial membrane potential, in Uterus, Blastocyst, Endometrium, Epithelial Cells, Cell Line, Transformed (PMID 38432436)
- the compound results in increased positive regulation of apoptotic process, in Uterus, Endometrium, Cell Line, Transformed (PMID 38432436)
- the compound results in increased positive regulation of calcium ion transport into cytosol, in Uterus, Blastocyst, Endometrium, Epithelial Cells, Cell Line, Transformed (PMID 38432436)

Compound: norflurazone (MeSH C008677)
